MIR133A2 (microRNA 133a-2)
Signalling relations curated in SPIKE. Organism: Homo sapiens.

- Member of: mir-133 (family)